Reaction catalysed:
- L-erythrulose + ATP = L-erythrulose 1-phosphate + ADP + H(+)
Rhea reactions: L-erythrulose + ATP = L-erythrulose 1-phosphate + ADP + H(+) (RHEA:48780)
Pathways recorded on its proteins:
- Carbohydrate metabolism; L-threitol degradation (1)
- Carbohydrate metabolism (1)

Swiss-Prot proteins (2 in 2 organisms):
- Mycolicibacterium smegmatis (strain ATCC 700084 / mc(2)155) (Mycobacterium smegmatis): lerK (A0R758)
- Pectobacterium atrosepticum (strain SCRI 1043 / ATCC BAA-672) (Erwinia carotovora subsp. atroseptica): lerK (Q6D8V6)

This is EC 2.7.1.209, L-erythrulose 1-kinase.
Class: Transferases (EC 2.-.-.-) > Transferring phosphorus-containing groups (EC 2.7.-.-) > Phosphotransferases with an alcohol group as acceptor (EC 2.7.1.-)
Comments:
- The enzyme, characterized from the bacterium Mycobacterium smegmatis, participates in the degradation of L-threitol.
